Regulon: HexR regulon
Species: Photorhabdus luminescens subsp. laumondii TTO1
Database: RegPrecise 3
Biological process: Central carbohydrate metabolism
Effector: 2-keto-3-deoxy-6-phosphogluconate
Regulator family: RpiR
Regulator locus tag: plu2121
Regulog: HexR - Enterobacteriales
Regulator type: Transcription factor
Regulation mode: repressor
Size: 3 genes in 3 operons
Method: comparative genomics reconstruction; positions are relative to the first gene's start codon

Regulated operons:
Operon zwf
  Site: CTGTAACAAAATTACAA at -40 (score 5.7)
  zwf (plu2122): Glucose-6-phosphate 1-dehydrogenase (EC 1.1.1.49)
Operon hexR
  Site: TTGTAATTTTGTTACAG at -321 (score 5.7)
  hexR (plu2121): Central carbohydrate metabolism transcription regulator HexR, RpiR family
Operon ybfA
  Site: ATGTAATAAAATTACAT at -165 (score 5.8)
  ybfA (plu1423): Putative exported protein
